# yplQ

Organism: Bacillus subtilis 168
Source: DBTBS 4.1

Genes
Genes Synonyms Direction Genome position Function COG ID
yplQ
+ 2295302..2295943 COG1272R

Operon evidence: Genome analysis; downstream genes are on the opposite strand
Reference: Genbank L77246

Promoters

No Data

Terminator

Terminator sequence Absolute position Position from stop codon Free energy [kcal/mol] Downstream of
GAAAAGCGCAGTCTTCACGACTGCGCTTTTTTATGCACGTA
     >>>>>>>>     <<<<<<<<
2295957..2295977
14..34
-16.8
yplQ
